(R)-(2,4-Dichlorophenoxy)propanoate
KEGG compound C20685
Also called: (R)-Dichlorprop

## Properties
Formula: C9H8Cl2O3
Exact mass: 233.9850
Mol weight: 235.06

## Reactions
(R)-(2,4-Dichlorophenoxy)propanoate + 2-Oxoglutarate + Oxygen <=> 2,4-Dichlorophenol + Pyruvate + Succinate + CO2 (R10542, EC 1.14.11.44)

## Cross-references
PubChem: 172232405
PDB-CCD: FTV[PDBj]
